Reaction: ATP + Coenzyme A + 16-Hydroxyhexadecanoic acid <-> Diphosphate + AMP + 16-Hydroxypalmitoyl-CoA (SABIO-RK)
Rhea Reaction: 44225
MetaCyc Reaction: RXN-16389

Arabidopsis thaliana: long-chain-fatty-acid---CoA ligase (EC 6.2.1.3), LACS9 (Q9CAP8). Source: The acyl-CoA synthetase encoded by LACS2 is essential for normal cuticle development in Arabidopsis (PMID 14973169).
  Coenzyme A + ATP + 16-Hydroxyhexadecanoic acid => AMP + 16-Hydroxypalmitoyl-CoA + Diphosphate
  values for wildtype isoenzyme LACS2, pH 7.6, 30.0 °C: Km(16-Hydroxypalmitoyl-CoA) 3.14e-05 M
Arabidopsis thaliana: long-chain-fatty-acid---CoA ligase (EC 6.2.1.3), LACS8 (Q9SJD4). Source: The acyl-CoA synthetase encoded by LACS2 is essential for normal cuticle development in Arabidopsis (PMID 14973169).
  Coenzyme A + 16-Hydroxyhexadecanoic acid + ATP => 16-Hydroxypalmitoyl-CoA + AMP + Diphosphate
  values for wildtype isoenzyme LACS2, pH 7.6, 30.0 °C: Km(16-Hydroxypalmitoyl-CoA) 3.14e-05 M
Arabidopsis thaliana: long-chain-fatty-acid---CoA ligase (EC 6.2.1.3), LACS4 (Q9T0A0). Source: The acyl-CoA synthetase encoded by LACS2 is essential for normal cuticle development in Arabidopsis (PMID 14973169).
  16-Hydroxyhexadecanoic acid + Coenzyme A + ATP => 16-Hydroxypalmitoyl-CoA + AMP + Diphosphate
  values for wildtype isoenzyme LACS2, pH 7.6, 30.0 °C: Km(16-Hydroxypalmitoyl-CoA) 3.14e-05 M
Arabidopsis thaliana: long-chain-fatty-acid---CoA ligase (EC 6.2.1.3), LACS2 (Q9XIA9). Source: The acyl-CoA synthetase encoded by LACS2 is essential for normal cuticle development in Arabidopsis (PMID 14973169).
  Coenzyme A + 16-Hydroxyhexadecanoic acid + ATP => 16-Hydroxypalmitoyl-CoA + Diphosphate + AMP; tissue epidermis; recombinant; pH 7.6, 30 °C; concentration(Coenzyme A) 0.0005 M, Km(16-Hydroxypalmitoyl-CoA) 3.14e-05 M, Vmax 1.967e-07 mol s^-1 g^-1, concentration(ATP) 0.0045 M
  ATP + 16-Hydroxyhexadecanoic acid + Coenzyme A => 16-Hydroxypalmitoyl-CoA + AMP + Diphosphate; tissue epidermis